Antioxidant Activity of Phenolic Extraction from Different Sweetpotato (Ipomoea batatas (L.) Lam.) Blades and Comparative Transcriptome Analysis Reveals Differentially Expressed Genes of Phenolic Metabolism in Two Genotypes
Antioxidant Activity of Phenolic Extraction from Different Sweetpotato (Ipomoea batatas (L.) Lam.) Blades and Comparative Transcriptome Analysis Reveals Differentially Expressed Genes of Phenolic Metabolism in Two Genotypes. Peitao Chen, et al. Genes (Basel). 2022 Jun;13(6):1078. PMC9222414, F7

Genes upregulated in the KEGG pathway are designated in red. (A) Biosynthetic pathway of phenylalanine. (B) Biosynthetic pathway of flavonoid.
